Reaction: [protein]-L-isoaspartate alpha-methyl ester + S-adenosyl-L-homocysteine = [protein]-L-isoaspartate + S-adenosyl-L-methionine
Not balanced or not checked.
Compounds:
- [protein]-L-isoaspartate alpha-methyl ester (MNXM1090425; rheaG:12143)
- S-adenosyl-L-homocysteine (MNXM1102167; chebi:57856), C14H20N6O5S, charge 0, SMILES NC1=NC=NC2=C1N=CN2[C@@H]1O[C@H](CSCC[C@H]([NH3+])C(=O)[O-])[C@@H](O)[C@H]1O
- [protein]-L-isoaspartate (MNXM1090426; rheaG:12144)
- S-adenosyl-L-methionine (MNXM1363767; chebi:59789), C15H23N6O5S, charge 1, SMILES C[S+](CC[C@H]([NH3+])C(=O)[O-])C[C@H]1O[C@@H](N2C=NC3=C2N=CN=C3N)[C@H](O)[C@@H]1O

The same reaction in each source database:
- Rhea: [protein]-L-isoaspartate + S-adenosyl-L-methionine = [protein]-L-isoaspartate alpha-methyl ester + S-adenosyl-L-homocysteine

Names: protein-L-isoaspartate(D-aspartate) O-methyltransferase
EC numbers: 2.1.1.77 (protein-L-isoaspartate(D-aspartate) O-methyltransferase)
Source identifiers: Rhea 12705
MetaNetX MNXR165549
